Organism: Sorghum bicolor (Sorghum) (Sorghum vulgare)

Member: Cytochrome c oxidase subunit 1, gene COX1, UniProt P05502, EC 7.1.1.9
  4 Fe(II)-[cytochrome c] + O2 + 8 H(+)(in) => 4 Fe(III)-[cytochrome c] + 2 H2O + 4 H(+)(out) [RHEA:11436]
  Cofactors: heme, Cu cation
  Location: Mitochondrion inner membrane; Multi-pass membrane protein
  Function: Component of the cytochrome c oxidase, the last enzyme in the mitochondrial electron transport chain which drives oxidative phosphorylation. The respiratory chain contains 3 multisubunit complexes succinate dehydrogenase (complex II, CII), ubiquinol-cytochrome c oxidoreductase (cytochrome b-c1 complex, complex III, CIII) and cytochrome c oxidase (complex IV, CIV), that cooperate to transfer electrons derived from NADH and succinate to molecular oxygen, creating an electrochemical gradient over the inner membrane that drives transmembrane transport and the ATP synthase. Cytochrome c oxidase is the component of the respiratory chain that catalyzes the reduction of oxygen to water. Electrons originating from reduced cytochrome c in the intermembrane space (IMS) are transferred via the dinuclear copper A center (CU(A)) of subunit 2 and heme A of subunit 1 to the active site in subunit 1, a binuclear center (BNC) formed by heme A3 and copper B (CU(B)). The BNC reduces molecular oxygen to 2 water molecules using 4 electrons from cytochrome c in the IMS and 4 protons from the mitochondrial matrix.
  Evidence for the pathway: by similarity

Pathway: oxidative phosphorylation (energy metabolism) in Sorghum bicolor (Sorghum) (Sorghum vulgare).
